MNXR206087: reaction in the MetaNetX namespace

Reaction: alpha-maltotriose + H2O = D-glucose + maltose
Mass and charge balanced.
Compounds:
- alpha-maltotriose (MNXM1104527; chebi:27931), C18H32O16, charge 0, SMILES OC[C@H]1O[C@H](O[C@H]2[C@H](O)[C@@H](O)[C@@H](O[C@H]3[C@H](O)[C@@H](O)[C@@H](O)O[C@@H]3CO)O[C@@H]2CO)[C@H](O)[C@@H](O)[C@@H]1O
- H2O (WATER; mnx:WATER), H2O, charge 0, SMILES [H]O[H]
- D-glucose (MNXM1364061; chebi:4167), C6H12O6, charge 0, SMILES OC[C@H]1OC(O)[C@H](O)[C@@H](O)[C@@H]1O
- maltose (named as in the source reaction)

The same reaction in each source database:
- VMH MLTG1: Water + maltotriose => D-glucose + Maltose
- VMH MLTG1e: Water + maltotriose => D-glucose + Maltose
- VMH MLTG1ly: Water + maltotriose => D-glucose + Maltose
